Organism: Homo sapiens

Regulation collected from pathway and interaction resources:
RPS27A+UBA1 complex activates [this gene product] [SIGNOR; PMID 34199813]
RPS27A+UBA6 complex activates [this gene product] [SIGNOR; PMID 34199813]
UBA1+UBA52 complex activates [this gene product] [SIGNOR; PMID 34199813]
UBA1+UBB complex activates [this gene product] [SIGNOR; PMID 34199813]
UBA1+UBC complex activates [this gene product] [SIGNOR; PMID 34199813]
UBA52+UBA6 complex activates [this gene product] [SIGNOR; PMID 34199813]
UBA6+UBB complex activates [this gene product] [SIGNOR; PMID 34199813]
UBA6+UBC complex activates [this gene product] [SIGNOR; PMID 34199813]
Signalling regulators without a cited paper, each activates [this gene product]: SUMO1 [Wang]
Binding partners, no direction known: AMFR [BioGRID, HINT, HPRD, IntAct, Lit-BM-17, SPIKE; PMID 28434917, 32333192, 16407162, 17353931, 18216283, 19223579, 19560420, 22119785, 23942235, 24366945, 24424410, 24496447, 25409783, 28884161, 11724934, 17310145, 17681147, 21636303, 23223569, 17145710]; AUP1 [BioGRID, HINT, HuRI, IntAct, SPIKE; PMID 21127063, 34879065, 17353931, 22119785, 32296183]; UBC [BioGRID, HINT, Lit-BM-17; PMID 16214370, 21098018]; [this gene product] [HINT, Lit-BM-17; PMID 16582478, 19223579, 20061386, 24366945, 25409783]

Intercellular roles and location: intracellular
SIGNOR pathways: Thyroid Hormone Metabolism

Target: UBE2G2
Identifier: P60604
Protein name: Ubiquitin-conjugating enzyme E2 G2